appCBA-yccB
Escherichia coli K-12 MG1655, RegulonDB 14.5

Location: 1037740-1041915, forward strand
Promoter sequences: the transcription start is the capital letter

Genes in order:
1. appC (b0978): cytochrome bd-II subunit 1
2. appB (b0979): cytochrome bd-II subunit 2
3. appX (b4592): cytochrome bd-II accessory subunit AppX
4. appA (b0980): periplasmic phosphoanhydride phosphatase/multiple inositol-polyphosphate phosphatase

Transcription units:
- appC, appB, appX, appA, from promoter appCp2 (sigma38), start -30 from appC, sequence ggcgaatacctctggtcgtagagtttcaggataaagagggagatctaccattatcgggttAtttttctctcttcgcctaca; activated by YdeO, AppY, ArcA-phosphorylated. Strong evidence, PMID 1658595, 8071219.
- appC, appB, appX, appA, from promoter appCp (sigma70), start -30 from appC, sequence ggcgaatacctctggtcgtagagtttcaggataaagagggagatctaccattatcgggttAtttttctctcttcgcctaca; activated by YdeO, ArcA-phosphorylated, AppY. Strong evidence, PMID 1658595, 8071219.
- appA, from promoter appAp, start -18 from appA, sequence gaacgtaggcctgatgcggcgcattagcatcgcatcaggcaatcaataatgtcagatatgAaaagcggaaacatatcgatg. Unrated evidence, PMID 8071219.
